an adenosine in mRNA + S-adenosyl-L-methionine = an N(1)-methyladenosine in mRNA + S-adenosyl-L-homocysteine + H(+)
Rhea reaction RHEA:55392

Left side:
- an adenosine in mRNA: GENERIC:12414; reactive part AMP residue (CHEBI:74411)
- S-adenosyl-L-methionine [S-adenosyl-L-methionine zwitterion]: CHEBI:59789; formula C15H23N6O5S, charge 1; SMILES C[S+](CC[C@H]([NH3+])C(=O)[O-])C[C@H]1O[C@@H](n2cnc3c(N)ncnc32)[C@H](O)[C@@H]1O
Right side:
- an N(1)-methyladenosine in mRNA: GENERIC:12415; reactive part N(1)-methyladenosine 5'-phosphate residue (CHEBI:74491)
- S-adenosyl-L-homocysteine [S-adenosyl-L-homocysteine zwitterion]: CHEBI:57856; formula C14H20N6O5S, charge 0; SMILES Nc1ncnc2c1ncn2[C@@H]1O[C@H](CSCC[C@H]([NH3+])C(=O)[O-])[C@@H](O)[C@H]1O
- H(+) [hydron]: CHEBI:15378; formula H, charge 1; SMILES [H+]
Reaction SMILES (left to right): *O[C@H]1[C@@H](O)[C@H](N2C=NC3=C2N=CN=C3N)O[C@@H]1COP(*)(=O)[O-].C[S+](CC[C@H]([NH3+])C(=O)[O-])C[C@H]1O[C@@H](N2C=NC3=C2N=CN=C3N)[C@H](O)[C@@H]1O>>*O[C@H]1[C@@H](O)[C@H](N2C=NC3=C2N=CN(C)C3=N)O[C@@H]1COP(*)(=O)[O-].NC1=NC=NC2=C1N=CN2[C@@H]1O[C@H](CSCC[C@H]([NH3+])C(=O)[O-])[C@@H](O)[C@H]1O.[H+]
Status: approved, chemically balanced.

Enzymes curated in Swiss-Prot (10 proteins, 5 organisms):
- Homo sapiens (Human): TRMT10C, tRNA methyltransferase 10 homolog C (Q7L0Y3; experimental; PMID:29072297); TRMT61A, tRNA (adenine(58)-N(1))-methyltransferase catalytic subunit TRMT61A (Q96FX7; experimental; PMID:29072297, PMID:29107537); TRMT61B, tRNA (adenine(58)-N(1))-methyltransferase, mitochondrial (Q9BVS5; experimental; PMID:29107537)
- Bos taurus (Bovine): TRMT61A, tRNA (adenine(58)-N(1))-methyltransferase catalytic subunit TRMT61A (A6H791; by similarity); TRMT10C, tRNA methyltransferase 10 homolog C (Q2KI45; by similarity)
- Mus musculus (Mouse): Trmt10c, tRNA methyltransferase 10 homolog C (Q3UFY8; by similarity); Trmt61a, tRNA (adenine(58)-N(1))-methyltransferase catalytic subunit TRMT61A (Q80XC2; by similarity)
- Rattus norvegicus (Rat): Trmt10c, tRNA methyltransferase 10 homolog C (Q5U2R4; by similarity); Trmt61a, tRNA (adenine(58)-N(1))-methyltransferase catalytic subunit TRMT61A (Q6AY46; by similarity)
- Xenopus tropicalis (Western clawed frog) (Silurana tropicalis): trmt10c, tRNA methyltransferase 10 homolog C (A4IHS0; by similarity)

Literature: PMID:29072297
